enviPath rule cis-2-ene-CoA thioester > Isohexenyl-glutaconyl-CoA: [H:10]\[#6:6](=[#6:9](/[#6:1]([H])([H])([H]))-[#6:11]-[#6:12]-[#6:13]=[#6:14])-[#6:5](-[#8-:7])=[O:8]>>[H:10]\[#6:6](-[#6:5](-[#8-:7])=[O:8])=[#6:9](\[#6:11]-[#6:12]-[#6:13]=[#6:14])-[#6:1]-[#6](-[#8-])=O

[H:10]\[#6:6](=[#6:9](/[#6:1]([H])([H])([H]))-[#6:11]-[#6:12]-[#6:13]=[#6:14])-[#6:5](-[#8-:7])=[O:8]
[H:10]\[#6:6](-[#6:5](-[#8-:7])=[O:8])=[#6:9](\[#6:11]-[#6:12]-[#6:13]=[#6:14])-[#6:1]-[#6](-[#8-])=O